Possible Homo sapiens genes, matched automatically to the figure's text: ATM, ATR, MST1, RAF1, LATS1, YAP1, CDK2

Caption: RASSF1A regulation of the Hippo pathway in response to DNA damage. Double strand breaks leading to ATM activation or stalled replication forks that trigger ATR activity result in phosphorylation of RASSF1A at S131. Phosphorylated RASSF1A forms dimers that bind to MST2 abrogating inhibitory interaction with RAF1. Activated MST2 binds and phosphorylates LATS1 offering the necessary conformational change for CDK2 interaction that lead to decreased pBRCA2-S3291. LATS1 phosphorylation also stimulates its kinase activity toward YAP1 leading to decreased association with the TEAD transcription factors that promote cell growth and increased association with p73 inducing apoptosis, potentially in synergy with c-ABL tyrosine kinase.
Paper: Safeguarding genome stability: RASSF1A tumor suppressor regulates BRCA2 at stalled forks. Dafni Eleftheria Pefani, et al. Cell Cycle. 2015 Jun 3;14(11):1624-1630. PMC4613848, Figure 2
Pathway figure: RASSF1A regulation of the Hippo pathway in response to DNA damage
